MNXR121946: RXN-745.c

Reaction: (+)-7-isojasmonate (MNXM5997) = jasmonate (MNXM733252)
Mass and charge balanced.

The same reaction in each source database:
- MetaCyc RXN-745: (+)-7-epi-jasmonate <=> (-)-jasmonate
- ModelSEED rxn24296 (RXN-745.c): (+)-7-Isojasmonic acid = Jasmonate
